Biosynthetic pathway of three alkaloids
Enhancing active ingredient biosynthesis in Chinese herbal medicine: biotechnological strategies and molecular mechanisms. Ziyi Guo, et al. PeerJ. 2025;13(NA). PMC11823656, F2

Text mining of the figure suggests these Homo sapiens genes: AZIN2, GADL1, ODC1, SLC25A21, PPARA, PPARD, PPARG, MPO, TRI-AAT9-1, RREB1, NTM, STAG1, SLC35A2, UGT1A, UGT1A1, UGT1A2P, UGT1A3, UGT1A4, UGT1A5, UGT1A6, UGT1A7, UGT1A8, UGT1A9, UGT1A10, UGT1A11P, UGT1A12P, UGT1A13P, UGT2A1, UGT2A2, UGT2A3, UGT2B4, UGT2B7, UGT2B10, UGT2B11, UGT2B15, UGT2B17, UGT2B24P, UGT2B25P, UGT2B26P, UGT2B27P, UGT2B28, UGT2B29P, UGT3A1, UGT3A2, UGT8, COMT
